NPM1P25 (Homo sapiens): relations recorded in Comparative Toxicogenomics Database

NPM1P25 is affected by chloropicrin [PMID 26352163, 28476498].